Organism: Mus musculus

Receptors in cell-cell communication lists:
- Q8BQD1: listed by OmniPath ligrecextra; inhibition
- Wnt1 (Proto-oncogene Wnt-1): listed by OmniPath ligrecextra; inhibition
- Wnt10a (Protein Wnt-10a): listed by OmniPath ligrecextra; inhibition
- Wnt10b (Protein Wnt-10b): listed by OmniPath ligrecextra; inhibition
- Wnt16 (Protein Wnt-16): listed by OmniPath ligrecextra; inhibition
- Wnt2 (Protein Wnt-2): listed by OmniPath ligrecextra; inhibition
- Wnt2b (Protein Wnt-2b): listed by OmniPath ligrecextra; inhibition
- Wnt3 (Proto-oncogene Wnt-3): listed by OmniPath ligrecextra; inhibition
- Wnt3a (Protein Wnt-3a): listed by OmniPath ligrecextra; inhibition
- Wnt4 (Protein Wnt-4): listed by OmniPath ligrecextra; inhibition
- Wnt6 (Protein Wnt-6): listed by OmniPath ligrecextra; inhibition
- Wnt7a (Protein Wnt-7a): listed by OmniPath ligrecextra; inhibition; PMID 25731175
- Wnt7b (Protein Wnt-7b): listed by OmniPath ligrecextra; inhibition
- Wnt8a (Protein Wnt-8a): listed by OmniPath ligrecextra; inhibition
- Wnt9a (Protein Wnt-9a): listed by OmniPath ligrecextra; inhibition
- Wnt9b (Protein Wnt-9b): listed by OmniPath ligrecextra; inhibition

Ligand: Notum
Protein name: Palmitoleoyl-protein carboxylesterase NOTUM